Organism: Homo sapiens
Source: CollecTRI2
Regulator class: candidate transcription cofactor
Content: signed links from curated resources and from text mining of abstracts (ExTRI2); counts in brackets are statements of an increase or a decrease

Activated targets (4):
- MMP2 (matrix metallopeptidase 2): ExTRI2; PMID 27350032
- RELA (RELA proto-oncogene, NF-kB subunit): ExTRI2; PMID 30719501
- CXCL10 (C-X-C motif chemokine ligand 10): ExTRI2 (4 up, 0 down); PMID 28142122, 29532873
- PIAS4 (protein inhibitor of activated STAT 4): ExTRI2; PMID 30719501

Repressed targets (2):
- ICAM1 (intercellular adhesion molecule 1): ExTRI2; PMID 26060140
- PLAU (plasminogen activator, urokinase): ExTRI2; PMID 18799467

Targets with no sign in the literature, given a positive sign by the database's default rules (2):
- DNMT3B (DNA methyltransferase 3 beta): ExTRI2; PMID 12801642
- MAPK1 (mitogen-activated protein kinase 1): ExTRI2; PMID 27350032

Regulator: COMMD7 (COMM domain containing 7)
